Organism: Homo sapiens

Ligands in cell-cell communication lists:
1. Glycyl-glycine: listed by MEBOCOST; metabolite transporter
2. Repaglinide: listed by MetaLinksDB; metabolite inhibition; score 700

Receptor: SLC15A1
Protein name: Solute carrier family 15 member 1